Reaction catalysed:
- D-glucose 6-phosphate = 2-deoxy-L-scyllo-inosose + phosphate
Rhea reactions: D-glucose 6-phosphate = 2-deoxy-L-scyllo-inosose + phosphate (RHEA:33071)
Cofactors recorded on its proteins: NAD(+) (8), Co(2+) (8)
Pathways recorded on its proteins:
- Metabolic intermediate biosynthesis; 2-deoxystreptamine biosynthesis; 2-deoxystreptamine from D-glucose 6-phosphate (8)
- Antibiotic biosynthesis; gentamicin biosynthesis (1)
- Antibiotic biosynthesis; butirosin biosynthesis (1)
- Antibiotic biosynthesis; paromomycin biosynthesis (1)
- Antibiotic biosynthesis; neomycin biosynthesis (1)
- Antibiotic biosynthesis; kanamycin biosynthesis (1)
- Antibiotic biosynthesis; lividomycin biosynthesis (1)
- Antibiotic biosynthesis; ribostamycin biosynthesis (1)
- Antibiotic biosynthesis; tobramycin biosynthesis (1)

Swiss-Prot proteins (8 in 8 organisms):
- Micromonospora echinospora (Micromonospora purpurea): gtmA (Q70KD0)
- Niallia circulans (Bacillus circulans): btrC (Q9S5E2)
- Streptoalloteichus tenebrarius (strain ATCC 17920 / DSM 40477 / JCM 4838 / CBS 697.72 / NBRC 16177 / NCIMB 11028 / NRRL B-12390 / A12253. 1 / ISP 5477) (Streptomyces tenebrarius): tbmA (Q2MF16)
- Streptomyces fradiae (Streptomyces roseoflavus): neoC (Q53U19)
- Streptomyces kanamyceticus: kanC (Q6L738)
- Streptomyces lividus: livC (Q2MF70)
- Streptomyces paromomycinus (Streptomyces rimosus subsp. paromomycinus): parC (Q2MFP1)
- Streptomyces ribosidificus: rbmA (Q4R0W3)

This is EC 4.2.3.124, 2-deoxy-scyllo-inosose synthase.
Class: Lyases (EC 4.-.-.-) > Carbon-oxygen lyases (EC 4.2.-.-) > Acting on phosphates (EC 4.2.3.-)
Comments:
- Involved in the biosynthetic pathways of several clinically important aminocyclitol antibiotics, including kanamycin, butirosin, neomycin and ribostamycin.
- Requires an NAD(+) cofactor, which is transiently reduced during the reaction.
- The enzyme from the bacterium Bacillus circulans forms a complex with the glutamine amidotransferase subunit of pyridoxal 5'-phosphate synthase (EC 4.3.3.6), which appears to stabilize the complex.
